Pathway figure: Metabolic pathway of bilirubin: a) formation and excretion process, solid line; b) bilirubin-biliverdin cycle (antioxidant mechanism), dashed line
Paper: Bilirubin – new insights into an old molecule. Ivana Čepelak, et al. Biochem Med (Zagreb). 2025 Apr 15;35(2). PMC12131392, F1

Caption: Metabolic pathway of bilirubin: a) formation and excretion process, solid line; b) bilirubin-biliverdin cycle (antioxidant mechanism), dashed line. NADP - nicotinamide adenine dinucleotide phosphate. NADPH - reduced nicotinamide adenine dinucleotide phosphate. UDP-GT1A1 - uridine diphosphate glucuronosyltransferases 1A1. Adapted from Reference 32
